RHEA:23704: GTP cyclohydrolase II

Enzyme classification: EC 3.5.4.25, GTP cyclohydrolase II
Equation: GTP + 4 H2O = 2,5-diamino-6-hydroxy-4-(5-phosphoribosylamino)-pyrimidine + formate + 2 phosphate + 3 H(+)
Left side:
- GTP [GTP(4−)]: CHEBI:37565; formula C10H12N5O14P3, charge -4; SMILES Nc1nc2c(ncn2[C@@H]2O[C@H](COP(=O)([O-])OP(=O)([O-])OP(=O)([O-])[O-])[C@@H](O)[C@H]2O)c(=O)[nH]1
- 4 x H2O [water]: CHEBI:15377; formula H2O, charge 0; SMILES O
Right side:
- 2,5-diamino-6-hydroxy-4-(5-phosphoribosylamino)-pyrimidine [2,5-diamino-4-hydroxy-6-(5-phosphonatoribosylamino)pyrimidine(2−)]: CHEBI:58614; formula C9H14N5O8P, charge -2; SMILES Nc1nc(O)c(N)c(N[C@@H]2O[C@H](COP(=O)([O-])[O-])[C@@H](O)[C@H]2O)n1
- formate: CHEBI:15740; formula CHO2, charge -1; SMILES O=C[O-]
- 2 x phosphate [hydrogenphosphate]: CHEBI:43474; formula HO4P, charge -2; SMILES O=P([O-])([O-])O
- 3 x H(+) [hydron]: CHEBI:15378; formula H, charge 1; SMILES [H+]
Reaction SMILES (left to right): NC1=NC2=C(N=CN2[C@@H]2O[C@H](COP(=O)([O-])OP(=O)([O-])OP(=O)([O-])[O-])[C@@H](O)[C@H]2O)C(=O)N1.[H]O[H].[H]O[H].[H]O[H].[H]O[H]>>NC1=NC(N[C@@H]2O[C@H](COP(=O)([O-])[O-])[C@@H](O)[C@H]2O)=C(N)C(O)=N1.[H]C(=O)[O-].O=P([O-])([O-])O.O=P([O-])([O-])O.[H+].[H+].[H+]
Status: approved, chemically balanced.
Gene Ontology function: GO:0003935 GTP cyclohydrolase II activity
Cross-references: EcoCyc GTP-CYCLOHYDRO-II-RXN; MetaCyc GTP-CYCLOHYDRO-II-RXN; KEGG R00425

Enzymes curated in Swiss-Prot (221 proteins, 218 organisms):
- Arabidopsis thaliana (Mouse-ear cress): RIBA1, Bifunctional riboflavin biosynthesis protein RIBA 1, chloroplastic (P47924; experimental; PMID:23203051); RIBA3, Monofunctional riboflavin biosynthesis protein RIBA 3, chloroplastic (Q9FN89; experimental; PMID:23203051)
- Escherichia coli (strain K12): ribA, GTP cyclohydrolase-2 (P0A7I7; experimental; PMID:8320220)
- Vibrio vulnificus (strain YJ016): VVA0006, Riboflavin biosynthesis protein VVA0006 (Q7MGG3; experimental; PMID:25431972)
- Acinetobacter baumannii (strain AB0057): ribA, GTP cyclohydrolase-2 (B7IA66; by sequence model)
- Acinetobacter baumannii (strain AB307-0294): ribA, GTP cyclohydrolase-2 (B7GVX4; by sequence model)
- Acinetobacter baumannii (strain ACICU): ribA, GTP cyclohydrolase-2 (B2HZQ0; by sequence model)
- Acinetobacter baumannii (strain ATCC 17978 / DSM 105126 / CIP 53.77 / LMG 1025 / NCDC KC755 / 5377): ribA, GTP cyclohydrolase-2 (A3M9B0; by sequence model)
- Acinetobacter baumannii (strain AYE): ribA, GTP cyclohydrolase-2 (B0V709; by sequence model)
- Acinetobacter baumannii (strain SDF): ribA, GTP cyclohydrolase-2 (B0VQB7; by sequence model)
- Acinetobacter baylyi (strain ATCC 33305 / BD413 / ADP1): ribA, GTP cyclohydrolase-2 (Q6F7N4; by sequence model)
- Actinobacillus pleuropneumoniae (Haemophilus pleuropneumoniae): ribBA, Riboflavin biosynthesis protein RibBA (P50855; by sequence model)
- Actinobacillus pleuropneumoniae serotype 3 (strain JL03): ribBA, Riboflavin biosynthesis protein RibBA (B0BTN8; by sequence model)
- Actinobacillus pleuropneumoniae serotype 5b (strain L20): ribBA, Riboflavin biosynthesis protein RibBA (A3MZA2; by sequence model)
- Actinobacillus pleuropneumoniae serotype 7 (strain AP76): ribBA, Riboflavin biosynthesis protein RibBA (B3H0P8; by sequence model)
- Actinobacillus succinogenes (strain ATCC 55618 / DSM 22257 / CCUG 43843 / 130Z): ribA, GTP cyclohydrolase-2 (A6VPG3; by sequence model)
- Aeromonas hydrophila subsp. hydrophila (strain ATCC 7966 / DSM 30187 / BCRC 13018 / CCUG 14551 / JCM 1027 / KCTC 2358 / NCIMB 9240 / NCTC 8049): ribA, GTP cyclohydrolase-2 (A0KJ91; by sequence model)
- Aliivibrio fischeri (strain ATCC 700601 / ES114) (Vibrio fischeri): ribA, GTP cyclohydrolase-2 (Q5E5L2; by sequence model)
- Aliivibrio fischeri (strain MJ11) (Vibrio fischeri): ribA, GTP cyclohydrolase-2 (B5FDS3; by sequence model)
- Aliivibrio salmonicida (strain LFI1238) (Vibrio salmonicida (strain LFI1238)): ribA, GTP cyclohydrolase-2 (B6ENI2; by sequence model)
- Aquifex aeolicus (strain VF5): ribBA, Riboflavin biosynthesis protein RibBA (O66679; by sequence model)
- Archaeoglobus fulgidus (strain ATCC 49558 / DSM 4304 / JCM 9628 / NBRC 100126 / VC-16): ribA, GTP cyclohydrolase-2 (O29766)
- Azospirillum brasilense: ribA, GTP cyclohydrolase-2 (P43525)
- Azotobacter vinelandii (strain DJ / ATCC BAA-1303): ribA, GTP cyclohydrolase-2 (C1DLI3; by sequence model)
- Bacillus amyloliquefaciens (Bacillus velezensis): ribBA, Riboflavin biosynthesis protein RibBA (P51695; by sequence model)
- Bacillus anthracis: ribBA, Riboflavin biosynthesis protein RibBA (Q81MB6; by sequence model)
- Bacillus anthracis (strain A0248): ribBA, Riboflavin biosynthesis protein RibBA (C3P7P7; by sequence model)
- Bacillus anthracis (strain CDC 684 / NRRL 3495): ribBA, Riboflavin biosynthesis protein RibBA (C3LIX7; by sequence model)
- Bacillus cereus (strain 03BB102): ribBA, Riboflavin biosynthesis protein RibBA (C1EQY5; by sequence model)
- Bacillus cereus (strain AH187): ribBA, Riboflavin biosynthesis protein RibBA (B7HNM8; by sequence model)
- Bacillus cereus (strain AH820): ribBA, Riboflavin biosynthesis protein RibBA (B7JLW6; by sequence model)
- Bacillus cereus (strain ATCC 10987 / NRS 248): ribBA, Riboflavin biosynthesis protein RibBA (Q731I5; by sequence model)
- Bacillus cereus (strain ATCC 14579 / DSM 31 / CCUG 7414 / JCM 2152 / NBRC 15305 / NCIMB 9373 / NCTC 2599 / NRRL B-3711): ribBA, Riboflavin biosynthesis protein RibBA (Q818X6; by sequence model)
- Bacillus cereus (strain B4264): ribBA, Riboflavin biosynthesis protein RibBA (B7HAY4; by sequence model)
- Bacillus cereus (strain G9842): ribBA, Riboflavin biosynthesis protein RibBA (B7IWM5; by sequence model)
- Bacillus cereus (strain Q1): ribBA, Riboflavin biosynthesis protein RibBA (B9IWX4; by sequence model)
- Bacillus cereus (strain ZK / E33L): ribBA, Riboflavin biosynthesis protein RibBA (Q635H0; by sequence model)
- Bacillus cytotoxicus (strain DSM 22905 / CIP 110041 / 391-98 / NVH 391-98): ribBA, Riboflavin biosynthesis protein RibBA (A7GSD5; by sequence model)
- Bacillus mycoides (strain KBAB4) (Bacillus weihenstephanensis): ribBA, Riboflavin biosynthesis protein RibBA (A9VG50; by sequence model)
- Bacillus subtilis (strain 168): ribBA, Riboflavin biosynthesis protein RibBA (P17620; by sequence model)
- Bacillus thuringiensis (strain Al Hakam): ribBA, Riboflavin biosynthesis protein RibBA (A0RIB3; by sequence model)
- Bacillus thuringiensis subsp. konkukian (strain 97-27): ribBA, Riboflavin biosynthesis protein RibBA (Q6HE54; by sequence model)
- Bacillus velezensis (strain DSM 23117 / BGSC 10A6 / LMG 26770 / FZB42) (Bacillus amyloliquefaciens subsp. plantarum): ribBA, Riboflavin biosynthesis protein RibBA (A7Z675; by sequence model)
- Bacteroides fragilis (strain ATCC 25285 / DSM 2151 / CCUG 4856 / JCM 11019 / LMG 10263 / NCTC 9343 / Onslow / VPI 2553 / EN-2): ribBA, Riboflavin biosynthesis protein RibBA (Q5LHT1; by sequence model)
- Bacteroides fragilis (strain YCH46): ribBA, Riboflavin biosynthesis protein RibBA (Q64YT3; by sequence model)
- Bacteroides thetaiotaomicron (strain ATCC 29148 / DSM 2079 / JCM 5827 / CCUG 10774 / NCTC 10582 / VPI-5482 / E50): ribBA, Riboflavin biosynthesis protein RibBA (Q8A528; by sequence model)
- Baumannia cicadellinicola subsp. Homalodisca coagulata: ribA, GTP cyclohydrolase-2 (Q1LTG5; by sequence model)
- Blochmanniella floridana: ribA, GTP cyclohydrolase-2 (Q7VR05; by sequence model)
- Blochmanniella pennsylvanica (strain BPEN): ribA, GTP cyclohydrolase-2 (Q492N9; by sequence model)
- Brevibacillus brevis (strain 47 / JCM 6285 / NBRC 100599): ribBA, Riboflavin biosynthesis protein RibBA (C0ZKW2; by sequence model)
- Buchnera aphidicola subsp. Acyrthosiphon pisum (strain APS) (Acyrthosiphon pisum symbiotic bacterium): ribA, GTP cyclohydrolase-2 (P57359; by sequence model)
- Buchnera aphidicola subsp. Baizongia pistaciae (strain Bp): ribA, GTP cyclohydrolase-2 (P59555; by sequence model)
- Buchnera aphidicola subsp. Schizaphis graminum (strain Sg): ribA, GTP cyclohydrolase-2 (Q8K9Q0; by sequence model)
- Burkholderia mallei (strain ATCC 23344): ribA, GTP cyclohydrolase-2 (Q62BG3; by sequence model)
- Campylobacter fetus subsp. fetus (strain 82-40): ribA, GTP cyclohydrolase-2 (A0RR75; by sequence model)
- Campylobacter hominis (strain ATCC BAA-381 / DSM 21671 / CCUG 45161 / LMG 19568 / NCTC 13146 / CH001A): ribA, GTP cyclohydrolase-2 (A7I3X0; by sequence model)
- Chlamydia muridarum (strain MoPn / Nigg): ribBA, Riboflavin biosynthesis protein RibBA (Q9PLJ5; by sequence model)
- Chlamydia pneumoniae (Chlamydophila pneumoniae): ribBA, Riboflavin biosynthesis protein RibBA (Q9Z734; by sequence model)
- Chlamydia trachomatis serovar D (strain ATCC VR-885 / DSM 19411 / UW-3/Cx): ribBA, Riboflavin biosynthesis protein RibBA (O84736; by sequence model)
- Chlorobium luteolum (strain DSM 273 / BCRC 81028 / 2530) (Pelodictyon luteolum): ribBA, Riboflavin biosynthesis protein RibBA (Q3B2I6; by sequence model)
- Chlorobium phaeovibrioides (strain DSM 265 / 1930) (Prosthecochloris vibrioformis (strain DSM 265)): ribBA, Riboflavin biosynthesis protein RibBA (A4SFY4; by sequence model)
- Citrobacter koseri (strain ATCC BAA-895 / CDC 4225-83 / SGSC4696): ribA, GTP cyclohydrolase-2 (A8AG83; by sequence model)
- Clostridium novyi (strain NT): ribBA, Riboflavin biosynthesis protein RibBA (A0Q3H7; by sequence model)
- Colwellia psychrerythraea (strain 34H / ATCC BAA-681) (Vibrio psychroerythus): ribA, GTP cyclohydrolase-2 (Q47WV5; by sequence model)
- Corynebacterium ammoniagenes (Brevibacterium ammoniagenes): ribBA, Riboflavin biosynthesis protein RibBA (O24752; by sequence model)
- Corynebacterium glutamicum (strain ATCC 13032 / DSM 20300 / JCM 1318 / BCRC 11384 / CCUG 27702 / LMG 3730 / NBRC 12168 / NCIMB 10025 / NRRL B-2784 / 534): ribBA, Riboflavin biosynthesis protein RibBA (Q8NQ52; by sequence model)
- Corynebacterium glutamicum (strain R): ribBA, Riboflavin biosynthesis protein RibBA (A4QEG9; by sequence model)
- Cronobacter sakazakii (strain ATCC BAA-894) (Enterobacter sakazakii): ribA, GTP cyclohydrolase-2 (A7MMF7; by sequence model)
- Cytophaga hutchinsonii (strain ATCC 33406 / DSM 1761 / CIP 103989 / NBRC 15051 / NCIMB 9469 / D465): ribBA, Riboflavin biosynthesis protein RibBA (Q11WK6; by sequence model)
- Endomicrobium trichonymphae: ribBA, Riboflavin biosynthesis protein RibBA (B1H0I0; by sequence model)
- Enterobacter sp. (strain 638): ribA, GTP cyclohydrolase-2 (A4WAY6; by sequence model)
- Escherichia coli (strain 55989 / EAEC): ribA, GTP cyclohydrolase-2 (B7L4B3; by sequence model)
- Escherichia coli (strain ATCC 8739 / DSM 1576 / NBRC 3972 / NCIMB 8545 / WDCM 00012 / Crooks): ribA, GTP cyclohydrolase-2 (B1ITH7; by sequence model)
- Escherichia coli (strain K12 / DH10B): ribA, GTP cyclohydrolase-2 (B1XBM8; by sequence model)
- Escherichia coli (strain K12 / MC4100 / BW2952): ribA, GTP cyclohydrolase-2 (C4ZTX2; by sequence model)
- Escherichia coli (strain SE11): ribA, GTP cyclohydrolase-2 (B6I9Z2; by sequence model)
- Escherichia coli (strain SMS-3-5 / SECEC): ribA, GTP cyclohydrolase-2 (B1LH12; by sequence model)
- Escherichia coli O127:H6 (strain E2348/69 / EPEC): ribA, GTP cyclohydrolase-2 (B7UR85; by sequence model)
- Escherichia coli O139:H28 (strain E24377A / ETEC): ribA, GTP cyclohydrolase-2 (A7ZL97; by sequence model)
- Escherichia coli O157:H7: ribA, GTP cyclohydrolase-2 (P0A7I8; by sequence model)
- Escherichia coli O157:H7 (strain EC4115 / EHEC): ribA, GTP cyclohydrolase-2 (B5YZQ8; by sequence model)
- Escherichia coli O17:K52:H18 (strain UMN026 / ExPEC): ribA, GTP cyclohydrolase-2 (B7N493; by sequence model)
- Escherichia coli O45:K1 (strain S88 / ExPEC): ribA, GTP cyclohydrolase-2 (B7MLV3; by sequence model)
- Escherichia coli O6:H1 (strain CFT073 / ATCC 700928 / UPEC): ribA, GTP cyclohydrolase-2 (Q8FHU5; by sequence model)
- Escherichia coli O6:K15:H31 (strain 536 / UPEC): ribA, GTP cyclohydrolase-2 (Q0TI88; by sequence model)
- Escherichia coli O7:K1 (strain IAI39 / ExPEC): ribA, GTP cyclohydrolase-2 (B7NVQ1; by sequence model)
- Escherichia coli O8 (strain IAI1): ribA, GTP cyclohydrolase-2 (B7LY36; by sequence model)
- Escherichia coli O81 (strain ED1a): ribA, GTP cyclohydrolase-2 (B7MUB9; by sequence model)
- Escherichia coli O9:H4 (strain HS): ribA, GTP cyclohydrolase-2 (A7ZZL5; by sequence model)
- Escherichia fergusonii (strain ATCC 35469 / DSM 13698 / CCUG 18766 / IAM 14443 / JCM 21226 / LMG 7866 / NBRC 102419 / NCTC 12128 / CDC 0568-73): ribA, GTP cyclohydrolase-2 (B7LS01; by sequence model)
- Geobacillus sp. (strain WCH70): ribBA, Riboflavin biosynthesis protein RibBA (C5D3N0; by sequence model)
- Haemophilus influenzae (strain 86-028NP): ribA, GTP cyclohydrolase-2 (Q4QNX8; by sequence model)
- Haemophilus influenzae (strain ATCC 51907 / DSM 11121 / KW20 / Rd): ribA, GTP cyclohydrolase-2 (P44571; by sequence model)
- Haemophilus influenzae (strain PittEE): ribA, GTP cyclohydrolase-2 (A5UAU5; by sequence model)
- Haemophilus influenzae (strain PittGG): ribA, GTP cyclohydrolase-2 (A5UG14; by sequence model)
- Hahella chejuensis (strain KCTC 2396): ribA, GTP cyclohydrolase-2 (Q2SA07; by sequence model)
- Hamiltonella defensa subsp. Acyrthosiphon pisum (strain 5AT): ribA, GTP cyclohydrolase-2 (C4K8Q4; by sequence model)
- Helicobacter acinonychis (strain Sheeba): ribA, GTP cyclohydrolase-2 (Q17XC9; by sequence model)
- Helicobacter hepaticus (strain ATCC 51449 / 3B1): ribA, GTP cyclohydrolase-2 (Q7VK48; by sequence model)
- Helicobacter pylori (strain ATCC 700392 / 26695) (Campylobacter pylori): ribA, GTP cyclohydrolase-2 (O08315; by sequence model)
- Helicobacter pylori (strain HPAG1): ribA, GTP cyclohydrolase-2 (Q1CT68; by sequence model)
- Helicobacter pylori (strain J99 / ATCC 700824) (Campylobacter pylori J99): ribA, GTP cyclohydrolase-2 (Q9ZL42; by sequence model)
- Helicobacter pylori (strain P12): ribA, GTP cyclohydrolase-2 (B6JM32; by sequence model)
- Helicobacter pylori (strain Shi470): ribA, GTP cyclohydrolase-2 (B2UT29; by sequence model)
- Histophilus somni (strain 129Pt) (Haemophilus somnus): ribA, GTP cyclohydrolase-2 (Q0I4A3; by sequence model)
- Histophilus somni (strain 2336) (Haemophilus somnus): ribA, GTP cyclohydrolase-2 (B0UUP7; by sequence model)
- Klebsiella pneumoniae subsp. pneumoniae (strain ATCC 700721 / MGH 78578): ribA, GTP cyclohydrolase-2 (A6T7Y5; by sequence model)
- Klebsiella variicola (strain 342) (Klebsiella pneumoniae): ribA, GTP cyclohydrolase-2 (B5XS13; by sequence model)
- Mannheimia succiniciproducens (strain KCTC 0769BP / MBEL55E): ribA, GTP cyclohydrolase-2 (Q65SC0; by sequence model)
- Marinomonas sp. (strain MWYL1): ribA, GTP cyclohydrolase-2 (A6VWW9; by sequence model)
- Meyerozyma guilliermondii (strain ATCC 6260 / CBS 566 / DSM 6381 / JCM 1539 / NBRC 10279 / NRRL Y-324) (Yeast) (Candida guilliermondii): RIB1, GTP cyclohydrolase-2 (P50139)
- Mycobacterium avium (strain 104): ribBA, Riboflavin biosynthesis protein RibBA (A0QI09; by sequence model)
- Mycobacterium bovis (strain ATCC BAA-935 / AF2122/97): ribBA, Riboflavin biosynthesis protein RibBA (P0A5V1; by sequence model)
- Mycobacterium bovis (strain BCG / Pasteur 1173P2): ribBA, Riboflavin biosynthesis protein RibBA (A1KIK4; by sequence model)
- Mycobacterium bovis (strain BCG / Tokyo 172 / ATCC 35737 / TMC 1019): ribBA, Riboflavin biosynthesis protein RibBA (C1AN60; by sequence model)
- Mycobacterium marinum (strain ATCC BAA-535 / M): ribBA, Riboflavin biosynthesis protein RibBA (B2HP67; by sequence model)
- Mycobacterium tuberculosis (strain ATCC 25177 / H37Ra): ribBA, Riboflavin biosynthesis protein RibBA (A5U2B7; by sequence model)
- Mycobacterium tuberculosis (strain ATCC 25618 / H37Rv): ribBA, Riboflavin biosynthesis protein RibBA (P9WHF1; by sequence model)
- Mycobacterium tuberculosis (strain CDC 1551 / Oshkosh): ribBA, Riboflavin biosynthesis protein RibBA (P9WHF0; by sequence model)
- Mycobacterium ulcerans (strain Agy99): ribBA, Riboflavin biosynthesis protein RibBA (A0PPL6; by sequence model)
- Mycobacteroides abscessus (strain ATCC 19977 / DSM 44196 / CCUG 20993 / CIP 104536 / JCM 13569 / NCTC 13031 / TMC 1543 / L948) (Mycobacterium abscessus): ribBA, Riboflavin biosynthesis protein RibBA (B1MCA4; by sequence model)
- Mycolicibacterium gilvum (strain PYR-GCK) (Mycobacterium gilvum (strain PYR-GCK)): ribBA, Riboflavin biosynthesis protein RibBA (A4TC13; by sequence model)
- Mycolicibacterium paratuberculosis (strain ATCC BAA-968 / K-10) (Mycobacterium paratuberculosis): ribBA, Riboflavin biosynthesis protein RibBA (Q741F1; by sequence model)
- Mycolicibacterium vanbaalenii (strain DSM 7251 / JCM 13017 / BCRC 16820 / KCTC 9966 / NRRL B-24157 / PYR-1) (Mycobacterium vanbaalenii): ribBA, Riboflavin biosynthesis protein RibBA (A1T8K1; by sequence model)
- Neisseria gonorrhoeae (strain ATCC 700825 / FA 1090): ribA, GTP cyclohydrolase-2 (Q5F7N6; by sequence model)
- Neisseria meningitidis serogroup A / serotype 4A (strain DSM 15465 / Z2491): ribA, GTP cyclohydrolase-2 (Q9JU99; by sequence model)
- Neisseria meningitidis serogroup B (strain ATCC BAA-335 / MC58): ribA, GTP cyclohydrolase-2 (Q9JZ78; by sequence model)
- Neisseria meningitidis serogroup C (strain 053442): ribA, GTP cyclohydrolase-2 (A9LZD5; by sequence model)
- Neisseria meningitidis serogroup C / serotype 2a (strain ATCC 700532 / DSM 15464 / FAM18): ribA, GTP cyclohydrolase-2 (A1KU62; by sequence model)
- Nocardia farcinica (strain IFM 10152): ribBA, Riboflavin biosynthesis protein RibBA (Q5YTP3; by sequence model)
- Oryza sativa subsp. japonica (Rice): RIBA2, Probable bifunctional riboflavin biosynthesis protein RIBA 2, chloroplastic (Q0E079); RIBA3, Probable monofunctional riboflavin biosynthesis protein RIBA 3, chloroplastic (Q6L506); RIBA1, Probable bifunctional riboflavin biosynthesis protein RIBA 1, chloroplastic (Q6Z234)
- Parabacteroides distasonis (strain ATCC 8503 / DSM 20701 / CIP 104284 / JCM 5825 / NCTC 11152): ribBA, Riboflavin biosynthesis protein RibBA (A6LHN0; by sequence model)
- Pasteurella multocida (strain Pm70): ribA, GTP cyclohydrolase-2 (P57863; by sequence model)
- Pectobacterium atrosepticum (strain SCRI 1043 / ATCC BAA-672) (Erwinia carotovora subsp. atroseptica): ribA, GTP cyclohydrolase-2 (Q6D5U5; by sequence model)
- Pelodictyon phaeoclathratiforme (strain DSM 5477 / BU-1): ribBA, Riboflavin biosynthesis protein RibBA (B4SE30; by sequence model)
- Phocaeicola vulgatus (strain ATCC 8482 / DSM 1447 / JCM 5826 / CCUG 4940 / NBRC 14291 / NCTC 11154) (Bacteroides vulgatus): ribBA, Riboflavin biosynthesis protein RibBA (A6KWQ7; by sequence model)
- Photobacterium phosphoreum: ribA, GTP cyclohydrolase-2 (P51618; by sequence model)
- Picrophilus torridus (strain ATCC 700027 / DSM 9790 / JCM 10055 / NBRC 100828 / KAW 2/3): ribA, GTP cyclohydrolase-2 (Q6L1J7; by sequence model)
- Porphyromonas gingivalis (strain ATCC 33277 / DSM 20709 / CIP 103683 / JCM 12257 / NCTC 11834 / 2561): ribBA, Riboflavin biosynthesis protein RibBA (B2RIG7; by sequence model)
- Porphyromonas gingivalis (strain ATCC BAA-308 / W83): ribBA, Riboflavin biosynthesis protein RibBA (Q7MWK9; by sequence model)
- Prosthecochloris aestuarii (strain DSM 271 / SK 413): ribBA, Riboflavin biosynthesis protein RibBA (B4S5Y8; by sequence model)
- Proteus mirabilis (strain HI4320): ribA, GTP cyclohydrolase-2 (B4EW08; by sequence model)
- Pseudomonas aeruginosa (strain ATCC 15692 / DSM 22644 / CIP 104116 / JCM 14847 / LMG 12228 / 1C / PRS 101 / PAO1): ribA, GTP cyclohydrolase-2 (Q9HWY1; by sequence model)
- Pseudomonas aeruginosa (strain LESB58): ribA, GTP cyclohydrolase-2 (B7V7R1; by sequence model)
- Pseudomonas aeruginosa (strain UCBPP-PA14): ribA, GTP cyclohydrolase-2 (Q02SL4; by sequence model)
- Pseudomonas entomophila (strain DSM 28517 / CCUG 61470 / CECT 7985 / L48): ribA, GTP cyclohydrolase-2 (Q1IFL5; by sequence model)
- Pseudomonas fluorescens (strain SBW25): ribA, GTP cyclohydrolase-2 (C3K2R5; by sequence model)
- Pseudomonas paraeruginosa (strain DSM 24068 / PA7) (Pseudomonas aeruginosa (strain PA7)): ribA, GTP cyclohydrolase-2 (A6V055; by sequence model)
- Pseudomonas putida (strain ATCC 47054 / DSM 6125 / CFBP 8728 / NCIMB 11950 / KT2440): ribA, GTP cyclohydrolase-2 (Q88QH1; by sequence model)
- Pseudomonas putida (strain ATCC 700007 / DSM 6899 / JCM 31910 / BCRC 17059 / LMG 24140 / F1): ribA, GTP cyclohydrolase-2 (A5VXW5; by sequence model)
- Pseudomonas putida (strain GB-1): ribA, GTP cyclohydrolase-2 (B0KL75; by sequence model)
- Pseudomonas putida (strain W619): ribA, GTP cyclohydrolase-2 (B1J3G0; by sequence model)
- Pseudomonas syringae pv. tomato (strain ATCC BAA-871 / DC3000): ribA, GTP cyclohydrolase-2 (Q889Q3; by sequence model)
- Psychromonas ingrahamii (strain DSM 17664 / CCUG 51855 / 37): ribA, GTP cyclohydrolase-2 (A1SSA8; by sequence model)
- Rhodococcus erythropolis (strain PR4 / NBRC 100887): ribBA, Riboflavin biosynthesis protein RibBA (C0ZZE5; by sequence model)
- Rhodococcus jostii (strain RHA1): ribBA, Riboflavin biosynthesis protein RibBA (Q0S0K2; by sequence model)
- Saccharomyces cerevisiae (strain ATCC 204508 / S288c) (Baker's yeast): RIB1, GTP cyclohydrolase-2 (P38066)
- Saccharophagus degradans (strain 2-40 / ATCC 43961 / DSM 17024): ribA, GTP cyclohydrolase-2 (Q21F24; by sequence model)
- Salinispora arenicola (strain CNS-205): ribBA, Riboflavin biosynthesis protein RibBA (A8LY38; by sequence model)
- Salinispora tropica (strain ATCC BAA-916 / DSM 44818 / JCM 13857 / NBRC 105044 / CNB-440): ribBA, Riboflavin biosynthesis protein RibBA (A4X639; by sequence model)
- Salmonella choleraesuis (strain SC-B67): ribA, GTP cyclohydrolase-2 (Q57NU9; by sequence model)
- Salmonella paratyphi A (strain ATCC 9150 / SARB42): ribA, GTP cyclohydrolase-2 (Q5PCY8; by sequence model)
- Salmonella typhi: ribA, GTP cyclohydrolase-2 (P66031; by sequence model)
- Salmonella typhimurium (strain LT2 / SGSC1412 / ATCC 700720): ribA, GTP cyclohydrolase-2 (P66030; by sequence model)
- Schizosaccharomyces pombe (strain 972 / ATCC 24843) (Fission yeast): rib1, Probable GTP cyclohydrolase-2 (Q9P7M9)
- Shewanella amazonensis (strain ATCC BAA-1098 / SB2B): ribA, GTP cyclohydrolase-2 (A1S528; by sequence model)
- Shewanella baltica (strain OS155 / ATCC BAA-1091): ribA, GTP cyclohydrolase-2 (A3D367; by sequence model)
- Shewanella baltica (strain OS185): ribA, GTP cyclohydrolase-2 (A6WLV9; by sequence model)
- Shewanella baltica (strain OS195): ribA, GTP cyclohydrolase-2 (A9KXC4; by sequence model)
- Shewanella baltica (strain OS223): ribA, GTP cyclohydrolase-2 (B8EF62; by sequence model)
- Shewanella denitrificans (strain OS217 / ATCC BAA-1090 / DSM 15013): ribA, GTP cyclohydrolase-2 (Q12P94; by sequence model)
- Shewanella frigidimarina (strain NCIMB 400): ribA, GTP cyclohydrolase-2 (Q080N2; by sequence model)
- Shewanella halifaxensis (strain HAW-EB4): ribA, GTP cyclohydrolase-2 (B0TL40; by sequence model)
- Shewanella loihica (strain ATCC BAA-1088 / PV-4): ribA, GTP cyclohydrolase-2 (A3QFR4; by sequence model)
- Shewanella oneidensis (strain ATCC 700550 / JCM 31522 / CIP 106686 / LMG 19005 / NCIMB 14063 / MR-1): ribA, GTP cyclohydrolase-2 (Q8EDD1; by sequence model)
- Shewanella pealeana (strain ATCC 700345 / ANG-SQ1): ribA, GTP cyclohydrolase-2 (A8H5U9; by sequence model)
- Shewanella piezotolerans (strain WP3 / JCM 13877): ribA, GTP cyclohydrolase-2 (B8CQ07; by sequence model)
- Shewanella putrefaciens (strain CN-32 / ATCC BAA-453): ribA, GTP cyclohydrolase-2 (A4Y5N5; by sequence model)
- Shewanella sediminis (strain HAW-EB3): ribA, GTP cyclohydrolase-2 (A8FTP1; by sequence model)
- Shewanella sp. (strain ANA-3): ribA, GTP cyclohydrolase-2 (A0KYF8; by sequence model)
- Shewanella sp. (strain MR-4): ribA, GTP cyclohydrolase-2 (Q0HHF8; by sequence model)
- Shewanella sp. (strain MR-7): ribA, GTP cyclohydrolase-2 (Q0HTR2; by sequence model)
- Shewanella sp. (strain W3-18-1): ribA, GTP cyclohydrolase-2 (A1RL35; by sequence model)
- Shewanella woodyi (strain ATCC 51908 / MS32): ribA, GTP cyclohydrolase-2 (B1KLM0; by sequence model)
- Shigella boydii serotype 18 (strain CDC 3083-94 / BS512): ribA, GTP cyclohydrolase-2 (B2U0G9; by sequence model)
- Shigella boydii serotype 4 (strain Sb227): ribA, GTP cyclohydrolase-2 (Q31ZX1; by sequence model)
- Shigella dysenteriae serotype 1 (strain Sd197): ribA, GTP cyclohydrolase-2 (Q32GQ6; by sequence model)
- Shigella flexneri: ribA, GTP cyclohydrolase-2 (P0A7I9; by sequence model)
- Shigella flexneri serotype 5b (strain 8401): ribA, GTP cyclohydrolase-2 (Q0T5C0; by sequence model)
- Shigella sonnei (strain Ss046): ribA, GTP cyclohydrolase-2 (Q3Z127; by sequence model)
- Shouchella clausii (strain KSM-K16) (Alkalihalobacillus clausii): ribBA, Riboflavin biosynthesis protein RibBA (Q5WH08; by sequence model)
- Staphylococcus aureus (strain COL): ribBA, Riboflavin biosynthesis protein RibBA (Q5HF07; by sequence model)
- Staphylococcus aureus (strain MRSA252): ribBA, Riboflavin biosynthesis protein RibBA (Q6GFT5; by sequence model)
- Staphylococcus aureus (strain MSSA476): ribBA, Riboflavin biosynthesis protein RibBA (Q6G8G1; by sequence model)
- Staphylococcus aureus (strain MW2): ribBA, Riboflavin biosynthesis protein RibBA (Q8NW14; by sequence model)
- Staphylococcus aureus (strain Mu50 / ATCC 700699): ribBA, Riboflavin biosynthesis protein RibBA (Q99TA0; by sequence model)
- Staphylococcus aureus (strain N315): ribBA, Riboflavin biosynthesis protein RibBA (Q7A511; by sequence model)
- Staphylococcus epidermidis (strain ATCC 12228 / FDA PCI 1200): ribBA, Riboflavin biosynthesis protein RibBA (Q8CNU2; by sequence model)
- Staphylococcus epidermidis (strain ATCC 35984 / DSM 28319 / BCRC 17069 / CCUG 31568 / BM 3577 / RP62A): ribBA, Riboflavin biosynthesis protein RibBA (Q5HNE3; by sequence model)
- Staphylococcus haemolyticus (strain JCSC1435): ribBA, Riboflavin biosynthesis protein RibBA (Q4L7B1; by sequence model)
- Staphylococcus saprophyticus subsp. saprophyticus (strain ATCC 15305 / DSM 20229 / NCIMB 8711 / NCTC 7292 / S-41): ribBA, Riboflavin biosynthesis protein RibBA (Q49YJ7; by sequence model)
- Streptomyces coelicolor (strain ATCC BAA-471 / A3(2) / M145): ribA, GTP cyclohydrolase-2 (O88011; by sequence model)
- Sulfurospirillum multivorans (Dehalospirillum multivorans): ribA, GTP cyclohydrolase-2 (O68248)
- Synechocystis sp. (strain ATCC 27184 / PCC 6803 / Kazusa): ribBA, Riboflavin biosynthesis protein RibBA (P74104)
- Syntrophomonas wolfei subsp. wolfei (strain DSM 2245B / Goettingen): ribBA, Riboflavin biosynthesis protein RibBA (Q0AXM5; by sequence model)
- Teredinibacter turnerae (strain ATCC 39867 / T7901): ribA, GTP cyclohydrolase-2 (C5BS80; by sequence model)
- Thermoanaerobacter pseudethanolicus (strain ATCC 33223 / 39E) (Clostridium thermohydrosulfuricum): ribBA, Riboflavin biosynthesis protein RibBA (B0KAI2; by sequence model)
- Thermoanaerobacter sp. (strain X514): ribBA, Riboflavin biosynthesis protein RibBA (B0K0Y9; by sequence model)
- Thermoplasma volcanium (strain ATCC 51530 / DSM 4299 / JCM 9571 / NBRC 15438 / GSS1): ribA, GTP cyclohydrolase-2 (Q97B83; by sequence model)
- Thermotoga maritima (strain ATCC 43589 / DSM 3109 / JCM 10099 / NBRC 100826 / MSB8): ribBA, Riboflavin biosynthesis protein RibBA (Q9X2E6; by sequence model)
- Tolumonas auensis (strain DSM 9187 / NBRC 110442 / TA 4): ribA, GTP cyclohydrolase-2 (C4LE64; by sequence model)
- Vibrio cholerae serotype O1 (strain ATCC 39315 / El Tor Inaba N16961): ribA, GTP cyclohydrolase-2 (Q9KSJ3; by sequence model)
- Vibrio parahaemolyticus serotype O3:K6 (strain RIMD 2210633): ribA, GTP cyclohydrolase-2 (Q87NE7; by sequence model)
- Vibrio vulnificus (strain CMCP6): ribA, GTP cyclohydrolase-2 (Q8DAG7; by sequence model)
- Wigglesworthia glossinidia brevipalpis: ribA, GTP cyclohydrolase-2 (Q8D2J0; by sequence model)
- Xylella fastidiosa (strain 9a5c): ribA, GTP cyclohydrolase-2 (Q9PBZ3)
- Xylella fastidiosa (strain Temecula1 / ATCC 700964): ribA, GTP cyclohydrolase-2 (Q87D69)
- Yersinia pestis: ribA, GTP cyclohydrolase-2 (Q8ZEF0; by sequence model)
- Yersinia pseudotuberculosis serotype I (strain IP32953): ribA, GTP cyclohydrolase-2 (Q66AI6; by sequence model)

Literature: PMID:16115872, PMID:25431972, PMID:235552, PMID:7642114, PMID:11301327, PMID:34569786, PMID:11553632, PMID:23203051
